# cyclin-D1-binding protein 1
KEGG ortholog K21626
Symbol: CCNDBP1, DIP1, GCIP

[Functional classification]
  KEGG Orthology (KO) > Brite Hierarchies > Protein families: genetic information processing > Transcription factors
  Transcription factors > Eukaryotic type > Basic helix-loop-helix (bHLH) > HLH domain only

[Genes in model organisms]
  Homo sapiens (human): CCNDBP1
  Mus musculus (house mouse): Ccndbp1
  Arabidopsis thaliana (thale cress): AT1G22970, AT1G22980, AT1G71150
  Rattus norvegicus (rat): Ccndbp1
  Danio rerio (zebrafish): ccndbp1
  Oryza sativa japonica (Japanese rice): 4339555

[References]
  Xia C et al. GCIP, a novel human grap2 and cyclin D interacting protein, regulates E2F-mediated transcriptional activity. J Biol Chem 275:20942-8 (2000) PMID:10801854
